JNK signaling in the CD4+ TCR pathway
Source: NCI Pathway Interaction Database, through Pathway Commons. Organism: Homo sapiens.
The pairs below are inferred automatically from reactions and complexes. Any citations are for those, not for the pair itself.

Relations between its molecules:
Ceramide affects MAP3K1 [PMID 7600581, 7600582, 7992057, 8910292, 9305638, 9487126 and 9 more].
GTP affects MAP3K1 [PMID 7600581, 7600582, 7992057, 8910292, 9305638, 9487126 and 9 more]; MAPK8 [PMID 7600581, 7600582, 7652575, 8805275, 8878481, 8910292 and 43 more].
sphingosine 1-phosphate affects MAPK8 [PMID 7600581, 7600582, 7652575, 8805275, 8910292, 9108083 and 18 more].
MAP2K4 changes the state of MAPK8 [PMID 7600581, 7600582, 7652575, 7839144, 7992057, 8137421 and 302 more].
MAP3K1 changes the state of MAP2K4 [PMID 7600582, 7855889, 7992057, 7997270, 8631303, 8910292 and 21 more].
MAP4K1 changes the state of MAP3K1 [PMID 7600581, 7600582, 7992057, 8910292, 9305638, 9487126 and 10 more].
MAPK8 changes the state of JUN [PMID 1496019, 1922387, 7600582, 7652575, 7737130, 7744008 and 198 more].
CRK controls phosphorylation of MAP3K1 [PMID 7600581, 7600582, 7992057, 8910292, 9305638, 9487126 and 9 more]; MAP3K7 [PMID 9891069, 14557276]; MAPK8 [PMID 7600581, 7600582, 7652575, 8805275, 8910292, 9108083 and 22 more].
Each of CRKL, DBNL, GRAP2, LAT, LCP2, MAP4K1 controls phosphorylation of MAP3K1 [PMID 7600581, 7600582, 7992057, 8910292, 9305638, 9487126 and 9 more]; MAP3K7 [PMID 9891069, 14557276].
MAP2K4 controls phosphorylation of MAPK8 [PMID 7600581, 7600582, 7652575, 7839144, 7992057, 8137421 and 301 more].
MAP3K1 controls phosphorylation of MAP2K4 [PMID 7600582, 7855889, 7992057, 7997270, 8631303, 8910292 and 21 more]; MAPK8 [PMID 7600581, 7600582, 7652575, 8805275, 8910292, 9108083 and 22 more].
MAP3K7 controls phosphorylation of MAP2K4 [PMID 7600582, 7992057, 8533096, 8631303, 8910292, 9305638 and 19 more].
MAPK8 controls phosphorylation of JUN [PMID 1496019, 1922387, 7600582, 7652575, 7737130, 7744008 and 188 more].
Found in complexes with one another: CRK, DBNL, GRAP2, LAT, LCP2, MAP4K1 [PMID 9489702, 15696170, 16938345].
Found in complexes with one another: CRKL, DBNL, GRAP2, LAT, LCP2, MAP4K1.

Genes (12): CRK, CRKL, DBNL, GRAP2, JUN, LAT, LCP2, MAP2K4, MAP3K1, MAP3K7, MAP4K1, MAPK8
Small molecules (3): Ceramide; GTP; sphingosine 1-phosphate